Relations of Homo sapiens nonanoyl-CoA in Recon X, through Pathway Commons
The pairs below are inferred automatically from reactions and complexes. Any citations are for those, not for the pair itself.

nonanoyl-CoA is produced from FAD; coenzyme A(4-).
nonanoyl-CoA is used to produce acetyl-CoA(4-).
nonanoyl-CoA reacts with FAD; coenzyme A(4-).